# 19-Norpregna-4,17(20)-dien-3-one
KEGG compound C15016

[Properties]
* Formula: C20H28O
* Exact mass: 284.214
* Mol weight: 284.4357

[Cross-references]
* PubChem: 17396013
* ChEBI: 79539
* NIKKAJI: J2.791.545K
